# HutC regulon

Organism: Roseobacter sp. MED193
Source: RegPrecise 3
Regulator type: Transcription factor
Regulation mode: repressor
Size: 5 genes in 2 operons
Method: comparative genomics reconstruction; positions are relative to the first gene's start codon

Regulated operons:
Operon hutI-hutH-hutG-hutU
  Site: TTTATGTCTAGACATATG at -71 (score 5.3)
  hutI (MED193_01670): Imidazolonepropionase (EC 3.5.2.7)
  hutH (MED193_01675): Histidine ammonia-lyase (EC 4.3.1.3)
  hutG (MED193_01680): N-formylglutamate deformylase (EC 3.5.1.68)
  hutU (MED193_01685): Urocanate hydratase (EC 4.2.1.49)
Operon hutF
  Site: CATATGTCTAGACATAAA at -30 (score 5.3)
  hutF (MED193_01665): Formiminoglutamic iminohydrolase (EC 3.5.3.13)

Biological process: Histidine utilization
Effector: cis-Urocanic acid
Regulator family: GntR/Others
Regulator locus tag: MED193_01690
Regulog: HutC - Rhodobacterales
